MNXR136663: Enoyl_CoA_hydratase_2

Reaction: M_3_Hydroxy_isobutyryl_CoA = M_Methylacrylyl_CoA + H2O
Not balanced or not checked.
Compounds:
- M_3_Hydroxy_isobutyryl_CoA (MNXM12159; seedM:cpd16268)
- M_Methylacrylyl_CoA (MNXM12164; seedM:cpd16267)
- H2O (WATER; mnx:WATER), H2O, charge 0, SMILES [H]O[H]

The same reaction in each source database:
- ModelSEED rxn11391 (Enoyl_CoA_hydratase_2; ECOAH2): H2O + M_Methylacrylyl_CoA = M_3_Hydroxy_isobutyryl_CoA
